Type: synthetic organic

Targets:
- histone deacetylase 1 [HDAC1] (inhibitor, inhibition; pIC50 6.9; human; PMID 32815366)
- histone deacetylase 2 [HDAC2] (inhibitor, inhibition; pIC50 6.8; human; PMID 32815366)
- histone deacetylase 3 [HDAC3] (inhibitor, inhibition; pIC50 6.4; human; PMID 32815366)
- histone deacetylase 6 [HDAC6] (inhibitor, inhibition; pIC50 9.4; human; PMID 32815366)
- histone deacetylase 8 [HDAC8] (inhibitor, inhibition; pIC50 6.3; human; PMID 32815366)

Ligand: suprastat